Organism: Homo sapiens
Source: DisGeNet, disease

Members (59):
1. ADCY7, ARPC2, CARD9, CASP3, CCL20, CCNY, CCR6, CDH1, CDH3, CXCL8, CXCR1, CXCR2, DAP, DEFA5, DEFA6, ECM1, FCGR2A, GHRL, GNA12, HERC2, HLA-DRB1, HNF4A, ICAM1, ICOSLG, IKZF1, IL10, IL12B, IL17REL, IL18RAP, IL1B, IL1R2, IL23R, IL7R, IRF5, IRGM, JAK2, KIF21B, LAMB1, LSP1, LTF, MASP2, MMP9, MPO, MST1, NKX2-3, NOD2, ORMDL3, PRDM1, PSMG1, PTPN2
2. RELA, RIPK2, SLC11A1, SLC26A3, SPHK1, STAT3, TNF, TNFSF15, VCAM1

Category: Ulcerative Colitis